N-acetylneuraminate degradation in Glaesserella parasuis serovar 5 (strain SH0165) (Haemophilus parasuis)

Class: Amino-sugar metabolism

Sub-pathway: D-fructose 6-phosphate from N-acetylneuraminate
Step 3 of 5: N-acetylmannosamine-6-phosphate 2-epimerase, gene nanE (HAPS_1216), UniProt B8F667, EC 5.1.3.9
  an N-acyl-D-mannosamine 6-phosphate => an N-acyl-D-glucosamine 6-phosphate [RHEA:23932]
  aldehydo-N-acetyl-D-mannosamine 6-phosphate => N-acetyl-D-glucosamine 6-phosphate [RHEA:25257]
  Function: Epimerase involved in the degradation of sialic acid. Converts N-acetylmannosamine-6-phosphate (ManNAc-6-P) to N-acetylglucosamine-6-phosphate (GlcNAc-6-P).
  Evidence for the pathway: by sequence model
Step 5 of 5: Glucosamine-6-phosphate deaminase, gene nagB (HAPS_2072), UniProt B8F877, EC 3.5.99.6
  alpha-D-glucosamine 6-phosphate + H2O = beta-D-fructose 6-phosphate + NH4(+) [RHEA:12172]
  Regulation: Allosterically activated by N-acetylglucosamine 6-phosphate (GlcNAc6P).
  Evidence for the pathway: by sequence model
